Bethanechol
Rattus norvegicus, Comparative Toxicogenomics Database, MeSH D018723

Bethanechol results in increased secretion of protein modified form:
- App (PMID 7605915)

Bethanechol results in increased secretion of protein:
- Gast (PMID 19296048)

Bethanechol affects the secretion of protein:
- Sst (PMID 19296048)

Interactions in context:
- CALCA protein inhibits the reaction [Bethanechol results in increased secretion of GAST protein] (PMID 19296048)
- CALCA protein promotes the reaction [Bethanechol affects the secretion of SST protein] (PMID 19296048)
- SCT protein results in decreased activity of Bethanechol (PMID 10198350)
